Transcription factor: ATF5 (activating transcription factor 5)
Species: Homo sapiens
Database: CollecTRI
Content: signed transcription factor to target gene interactions collected from curated and text-mined resources

Activated targets (10):
- DDIT3 (DNA damage inducible transcript 3): ExTRI, GEREDB, NTNU curated; PMID 20654631
- EGR1 (early growth response 1): ExTRI, NTNU curated, TRRUST; PMID 19531563, 21791614
- CYP2B6 (cytochrome P450 family 2 subfamily B member 6): ExTRI, GEREDB, SIGNOR, TRRUST; PMID 18332083
- BCL2 (BCL2 apoptosis regulator): ExTRI, TRRUST; PMID 21212266
- ASNS (asparagine synthetase (glutamine-hydrolyzing)): ExTRI, GEREDB, NTNU curated; PMID 16164412
- CREB1 (cAMP responsive element binding protein 1): TRRUST; PMID 17140605
- PPARGC1A (PPARG coactivator 1 alpha): ExTRI, NTNU curated; PMID 19376136
- MCL1 (MCL1 apoptosis regulator, BCL2 family member): GEREDB; PMID 20495567
- CEBPB (CCAAT enhancer binding protein beta): ExTRI, NTNU curated; PMID 24216764
- CCND3 (cyclin D3): ExTRI, GEREDB, GOA, TRRUST; PMID 16300731

Repressed targets (1):
- ID1 (inhibitor of DNA binding 1): TRRUST; PMID 18701499

Targets with no sign in the literature, counted as activated by default (20):
- WASF1 (WASP family member 1): ExTRI; PMID 17481396
- CREBBP (CREB binding lysine acetyltransferase): ExTRI; PMID 18523016
- APRT (adenine phosphoribosyltransferase): ExTRI; PMID 22528486
- CEBPA (CCAAT enhancer binding protein alpha): ExTRI, NTNU curated; PMID 24216764
- ATF7IP (activating transcription factor 7 interacting protein): ExTRI; PMID 19106100
- IL1B (interleukin 1 beta): ExTRI; PMID 24379400
- DISC1 (DISC1 scaffold protein): TRRUST; PMID 12812986
- HSPB1 (heat shock protein family B (small) member 1): ExTRI; PMID 17606386
- KIR3DL1 (killer cell immunoglobulin like receptor, three Ig domains and long cytoplasmic tail 1): ExTRI; PMID 24379400
- SH2D1A (SH2 domain containing 1A): ExTRI, TRRUST; PMID 18832568
- GFAP (glial fibrillary acidic protein): ExTRI; PMID 21725368
- NPM1 (nucleophosmin 1): ExTRI; PMID 22528486
- SAA2 (serum amyloid A2): ExTRI; PMID 24379400
- HNRNPH1 (heterogeneous nuclear ribonucleoprotein H1): ExTRI; PMID 16116475
- EBP (EBP cholestenol delta-isomerase): ExTRI; PMID 24216764
- LRP6 (LDL receptor related protein 6): ExTRI; PMID 24379400
- ATF5 (activating transcription factor 5): ExTRI; PMID 20423929, 22528486, 23018213, 24216764, 24379400
- SAA1 (serum amyloid A1): ExTRI; PMID 24379400
- HNRNPD (heterogeneous nuclear ribonucleoprotein D): ExTRI; PMID 16116475
- TH (tyrosine hydroxylase): ExTRI; PMID 17823250
